allyl isothiocyanate
Helicoverpa armigera, Comparative Toxicogenomics Database, MeSH C004471

Allyl isothiocyanate results in increased activity of protein:
- TRPA1 (PMID 25827167)
